Type: synthetic organic

Targets:
1. Thyroid hormone receptor-α [THRA] (antagonist, selective; pKd 7.6; human; PMID 12109914)
2. Thyroid hormone receptor-β [THRB] (antagonist, selective; pKd 7.0; human; PMID 12109914)

Ligand: NH-3